zinc-finger protein CreA/MIG
KEGG ortholog K09467
Symbol: MIG

Functional classification
KEGG Orthology (KO) > Brite Hierarchies > Protein families: genetic information processing > Transcription factors
Transcription factors > Eukaryotic type > Zinc finger > Cys2His2 metabolic regulators in fungi

Genes in model organisms
Saccharomyces cerevisiae (budding yeast): MIG3, MIG1, MIG2
Schizosaccharomyces pombe (fission yeast): scr1

References
Schuller HJ. Transcriptional control of nonfermentative metabolism in the yeast Saccharomyces cerevisiae. Curr Genet 43:139-60 (2003) doi:10.1007/s00294-003-0381-8
Lutfiyya LL and Johnston M. Two zinc-finger-containing repressors are responsible for glucose repression of SUC2 expression. Mol Cell Biol 16:4790-7 (1996) PMID:8756637
Dubacq C et al. The protein kinase Snf1 is required for tolerance to the ribonucleotide reductase inhibitor hydroxyurea. Mol Cell Biol 24:2560-72 (2004) doi:10.1128/MCB.24.6.2560-2572.2004
Verma M et al. Steady-state analysis of glucose repression reveals hierarchical expression of proteins under Mig1p control in Saccharomyces cerevisiae. Biochem J 388:843-9 (2005) doi:10.1042/BJ20041883
